bnip3lb (ZFIN:ZDB-GENE-040325-1)
GO-CAM causal activity model. Organism: Danio rerio.

Annotated activities:
- bnip3lb acts causally upstream of or within heart looping [mutant phenotype: PMID 16854375]
- bnip3lb acts causally upstream of or within positive regulation of apoptotic process [mutant phenotype: PMID 16854375]
- bnip3lb acts causally upstream of or within negative regulation of heart contraction [mutant phenotype: PMID 16854375]